MNXR102193: 2-octaprenyl-6-methoxyphenol hydroxylase, mitochondrial

Reaction: 2 2-Octaprenyl-6-methoxyphenol (5 repeating units) (MNXM4300) + O2 (MNXM735438) = 2 2-Octaprenyl-6-methoxy-1,4-benzoquinol (5 repeating units) (MNXM6753)
Not balanced or not checked.
Compounds:
- 2-Octaprenyl-6-methoxyphenol (5 repeating units) (MNXM4300; biggM:2omph_5)
- O2 (MNXM735438; chebi:15379), O2, charge 0, SMILES O=O
- 2-Octaprenyl-6-methoxy-1,4-benzoquinol (5 repeating units) (MNXM6753; biggM:2ombzl_5)

The same reaction in each source database:
- BiGG OMPHHX6m: 2-Octaprenyl-6-methoxy-1,4-benzoquinol (5 repeating units) = 0.5 O2 O2 + 2-Octaprenyl-6-methoxyphenol (5 repeating units)
- ModelSEED rxn09570 (2-octaprenyl-6-methoxyphenol hydroxylase, mitochondrial; 2-octaprenyl-6-methoxyphenol hydroxylase; OMPHHX6m): 0.5 O2 + 2-Octaprenyl-6-methoxyphenol (5 repeating units) = 2-Octaprenyl-6-methoxy-1,4-benzoquinol (5 repeating units)
